Bracteatin (cpd05484) in ModelSEED biochemistry

formula C15H10O7, charge 0, mass 302.0; SMILES O=C1/C(=C/c2cc(O)c(O)c(O)c2)Oc2cc(O)cc(O)c21; InChIKey ACAAVKGSTVOIQB-BASWHVEKSA-N

KEGG C08577; MetaCyc CPD-3001

Formed in:
- O2 + Eriodictyol chalcone => H2O + Bracteatin (rxn07795, EC 1.21.3.6)
- Aureusidin => Bracteatin (rxn07801)